iECSE_1348: genome-scale metabolic model of Escherichia coli SE11
A model in the BiGG Models knowledgebase.

The model has 2768 reactions, 1957 metabolites and 1347 genes. Metabolites by compartment: cytosol 1098, periplasm 474, extracellular space 385.

Subsystems (reactions, genes):
- Extracellular exchange: 384, 0
- Transport, Inner Membrane: 332, 246
- Transport, Outer Membrane Porin: 271, 7
- Glycerophospholipid Metabolism: 246, 24
- Cofactor and Prosthetic Group Biosynthesis: 228, 180
- Alternate Carbon Metabolism: 199, 178
- Nucleotide Salvage Pathway: 140, 77
- Cell Envelope Biosynthesis: 132, 49
- Inorganic Ion Transport and Metabolism: 115, 71
- Lipopolysaccharide Biosynthesis / Recycling: 56, 43
- Membrane Lipid Metabolism: 52, 14
- Oxidative Phosphorylation: 51, 90
- Transport, Outer Membrane: 46, 24
- Arginine and Proline Metabolism: 41, 40
- Murein Recycling: 38, 29
- Unassigned: 27, 34
- Purine and Pyrimidine Biosynthesis: 26, 22
- Tyrosine, Tryptophan, and Phenylalanine Metabolism: 23, 24
- tRNA Charging: 22, 23
- Glycolysis/Gluconeogenesis: 22, 32
- Transport Outer Membrane Porin: 21, 6
- Threonine and Lysine Metabolism: 19, 19
- Valine, Leucine, and Isoleucine Metabolism: 16, 15
- Aromatic Acid Breakdown: 16, 17
- Murein Biosynthesis: 15, 10
- Transport: 15, 14
- Cysteine Metabolism: 14, 25
- Citric Acid Cycle: 14, 21
- Methionine Metabolism: 14, 13
- Glycine and Serine Metabolism: 14, 14
- Nitrogen Metabolism: 13, 16
- Pentose Phosphate Pathway: 12, 13
- Pyruvate Metabolism: 11, 38
- Alanine and Aspartate Metabolism: 10, 13
- Histidine Metabolism: 10, 9
- Methylglyoxal Metabolism: 9, 8
- Folate Metabolism: 9, 10
- 4 hydroxyphenylacetate catabolism: 9, 8
- Reactions with no subsystem: 9, 7
- Anaplerotic Reactions: 8, 10
- Intracellular demand: 7, 0
- Transport Inner Membrane: 7, 5
- Transport; Inner Membrane: 6, 1
- Glutamate Metabolism: 6, 10
- Exchange: 5, 6
- Biomass and maintenance functions: 4, 2
- Glyoxylate Metabolism: 4, 4
- Alternate Carbon source: 4, 6
- Lysine Metabolism: 3, 3
- penicillin breakdown: 3, 5
- Lipopolysaccharide Biosynthesis Recycling: 2, 6
- Alternate Carbon metabolism: 1, 2
- Translation: 1, 1
- Transport Outer Membrane: 1, 5
- Histidine metabolism: 1, 0
- purine metabolism: 1, 1
- Tyrosine metabolism: 1, 1
- Tryptophan metabolism: 1, 1
- Phenylalanine Metabolism: 1, 5

Biomass reaction E. coli biomass objective function (iJO1366) - WT - with 53.95 GAM estimate: 0.000223 10-Formyltetrahydrofolate [cytosol] + 0.000223 2-Demethylmenaquinol 8 [cytosol] + 2.5e-05 [2Fe-2S] iron-sulfur cluster [cytosol] + 0.000248 [4Fe-4S] iron-sulfur cluster [cytosol] + 0.000223 5-Methyltetrahydrofolate [cytosol] + 0.000279 Acetyl-CoA [cytosol] + 0.000223 Adenosylcobalamin [cytosol] + 0.499149 L-Alanine [cytosol] + 0.000223 S-Adenosyl-L-methionine [cytosol] + 0.28742 L-Arginine [cytosol] + 0.234232 L-Asparagine [cytosol] + 0.234232 L-Aspartate [cytosol] + 54.12 ATP [cytosol] + 0.000116 Bis-molybdopterin guanine dinucleotide [cytosol] + 2e-06 Biotin [cytosol] + 0.004952 Calcium [cytosol] + 0.000223 Chorismate [cytosol] + 0.004952 Chloride [cytosol] + 0.002944 Cardiolipin (tetrahexadecanoyl, n-C16:0) [periplasm] + 0.00229 Cardiolipin (tetrahexadec-9-enoyl, n-C16:1) [periplasm] + 0.00118 Cardiolipin (tetraoctadec-11-enoyl, n-C18:1) [periplasm] + 0.000168 Coenzyme A [cytosol] + 2.4e-05 Co2+ [cytosol] + 0.008151 Core oligosaccharide lipid A [extracellular space] + 0.129799 CTP [cytosol] + 0.000674 Copper [cytosol] + 0.088988 L-Cysteine [cytosol] + 0.024805 DATP [cytosol] + 0.025612 DCTP [cytosol] + 0.025612 DGTP [cytosol] + 0.024805 DTTP [cytosol] + 0.000223 Enterochelin [cytosol] + 0.000223 Flavin adenine dinucleotide oxidized [cytosol] + 0.006388 Fe2+ [cytosol] + 0.007428 Iron (Fe3+) [cytosol] + 0.255712 L-Glutamine [cytosol] + 0.255712 L-Glutamate [cytosol] + 0.595297 Glycine [cytosol] + 0.154187 Glycogen [cytosol] + 0.000223 Reduced glutathione [cytosol] + 0.209121 GTP [cytosol] + 48.7529 H2O [cytosol] + 0.000223 Heme O [cytosol] + 0.092056 L-Histidine [cytosol] + 0.282306 L-Isoleucine [cytosol] + 0.18569 Potassium [cytosol] + 0.437778 L-Leucine [cytosol] + 3e-06 Lipoate (protein bound) [cytosol] + 0.333448 L-Lysine [cytosol] + 3.1e-05 Malonyl CoA [cytosol] + 0.149336 L-Methionine [cytosol] + 0.008253 Magnesium [cytosol] + 0.000223 5,10-Methylenetetrahydrofolate [cytosol] + 0.000658 Manganese [cytosol] + 7e-06 Molybdate [cytosol] + 7e-06 Molybdopterin cytosine dinucleotide [cytosol] + 7e-06 Molybdopterin guanine dinucleotide [cytosol] + 0.000223 Menaquinol 8 [cytosol] + 0.001345 Two linked disacharide tripeptide murein units (uncrosslinked, middle of chain) [periplasm] + 0.000605 Two disacharide linked murein units, tripeptide crosslinked tetrapeptide (A2pm->D-ala) (middle of chain) [periplasm] + 0.005381 Two linked disacharide tetrapeptide murein units (uncrosslinked, middle of chain) [periplasm] + 0.005448 Two disacharide linked murein units, tetrapeptide corsslinked tetrapeptide (A2pm->D-ala) (middle of chain) [periplasm] + 0.000673 Three disacharide linked murein units (tetrapeptide crosslinked tetrapeptide (A2pm->D-ala) & tetrapeptide corsslinked tetrapeptide (A2pm->D-ala)) (middle of chain) [periplasm] + 0.001787 Nicotinamide adenine dinucleotide [cytosol] + 4.5e-05 Nicotinamide adenine dinucleotide - reduced [cytosol] + 0.000112 Nicotinamide adenine dinucleotide phosphate [cytosol] + 0.000335 Nicotinamide adenine dinucleotide phosphate - reduced [cytosol] + 0.012379 Ammonium [cytosol] + 0.000307 Nickel [cytosol] + 0.012366 Phosphatidylethanolamine (dihexadecanoyl, n-C16:0) [cytosol] + 0.031798 Phosphatidylethanolamine (dihexadecanoyl, n-C16:0) [periplasm] + 0.009618 Phosphatidylethanolamine (dihexadec-9enoyl, n-C16:1) [cytosol] + 0.024732 Phosphatidylethanolamine (dihexadec-9enoyl, n-C16:1) [periplasm] + 0.004957 Phosphatidylethanolamine (dioctadec-11-enoyl, n-C18:1) [cytosol] + 0.012747 Phosphatidylethanolamine (dioctadec-11-enoyl, n-C18:1) [periplasm] + 0.005707 Phosphatidylglycerol (dihexadecanoyl, n-C16:0) [cytosol] + 0.004892 Phosphatidylglycerol (dihexadecanoyl, n-C16:0) [periplasm] + 0.004439 Phosphatidylglycerol (dihexadec-9-enoyl, n-C16:1) [cytosol] + 0.003805 Phosphatidylglycerol (dihexadec-9-enoyl, n-C16:1) [periplasm] + 0.002288 Phosphatidylglycerol (dioctadec-11-enoyl, n-C18:1) [cytosol] + 0.001961 Phosphatidylglycerol (dioctadec-11-enoyl, n-C18:1) [periplasm] + 0.180021 L-Phenylalanine [cytosol] + 0.000223 Protoheme [cytosol] + 0.214798 L-Proline [cytosol] + 0.03327 Putrescine [cytosol] + 0.000223 Pyridoxal 5'-phosphate [cytosol] + 0.000223 Ubiquinol-8 [cytosol] + 0.000223 Riboflavin [cytosol] + 0.209684 L-Serine [cytosol] + 0.000223 Siroheme [cytosol] + 0.004126 Sulfate [cytosol] + 0.006744 Spermidine [cytosol] + 9.8e-05 Succinyl-CoA [cytosol] + 0.000223 5,6,7,8-Tetrahydrofolate [cytosol] + 0.000223 Thiamine diphosphate [cytosol] + 0.246506 L-Threonine [cytosol] + 0.055234 L-Tryptophan [cytosol] + 0.133993 L-Tyrosine [cytosol] + 5.5e-05 Undecaprenyl diphosphate [cytosol] + 0.140101 UTP [cytosol] + 0.411184 L-Valine [cytosol] + 0.000324 Zinc [cytosol] => 53.95 ADP [cytosol] + 53.95 H+ [cytosol] + 53.9459 Phosphate [cytosol] + 0.749831 Diphosphate [cytosol]

Biomass reaction E. coli biomass objective function (iJO1366) - core - with 53.95 GAM estimate: 0.000223 10-Formyltetrahydrofolate [cytosol] + 2.6e-05 [2Fe-2S] iron-sulfur cluster [cytosol] + 0.000223 2-Octaprenyl-6-hydroxyphenol [cytosol] + 0.00026 [4Fe-4S] iron-sulfur cluster [cytosol] + 0.513689 L-Alanine [cytosol] + 0.000223 S-Adenosyl-L-methionine [cytosol] + 0.295792 L-Arginine [cytosol] + 0.241055 L-Asparagine [cytosol] + 0.241055 L-Aspartate [cytosol] + 54.1248 ATP [cytosol] + 0.000122 Bis-molybdopterin guanine dinucleotide [cytosol] + 2e-06 Biotin [cytosol] + 0.005205 Calcium [cytosol] + 0.005205 Chloride [cytosol] + 0.000576 Coenzyme A [cytosol] + 2.5e-05 Co2+ [cytosol] + 0.133508 CTP [cytosol] + 0.000709 Copper [cytosol] + 0.09158 L-Cysteine [cytosol] + 0.026166 DATP [cytosol] + 0.027017 DCTP [cytosol] + 0.027017 DGTP [cytosol] + 0.026166 DTTP [cytosol] + 0.000223 Flavin adenine dinucleotide oxidized [cytosol] + 0.006715 Fe2+ [cytosol] + 0.007808 Iron (Fe3+) [cytosol] + 0.26316 L-Glutamine [cytosol] + 0.26316 L-Glutamate [cytosol] + 0.612638 Glycine [cytosol] + 0.215096 GTP [cytosol] + 48.6015 H2O [cytosol] + 0.094738 L-Histidine [cytosol] + 0.290529 L-Isoleucine [cytosol] + 0.195193 Potassium [cytosol] + 0.019456 KDO(2)-lipid IV(A) [extracellular space] + 0.450531 L-Leucine [cytosol] + 0.343161 L-Lysine [cytosol] + 0.153686 L-Methionine [cytosol] + 0.008675 Magnesium [cytosol] + 0.000223 5,10-Methylenetetrahydrofolate [cytosol] + 0.000691 Manganese [cytosol] + 7e-06 Molybdate [cytosol] + 0.013894 Two disacharide linked murein units, pentapeptide crosslinked tetrapeptide (A2pm->D-ala) (middle of chain) [periplasm] + 0.001831 Nicotinamide adenine dinucleotide [cytosol] + 0.000447 Nicotinamide adenine dinucleotide phosphate [cytosol] + 0.013013 Ammonium [cytosol] + 0.000323 Nickel [cytosol] + 0.017868 Phosphatidylethanolamine (dihexadecanoyl, n-C16:0) [cytosol] + 0.045946 Phosphatidylethanolamine (dihexadecanoyl, n-C16:0) [periplasm] + 0.054154 Phosphatidylethanolamine (dihexadec-9enoyl, n-C16:1) [cytosol] + 0.02106 Phosphatidylethanolamine (dihexadec-9enoyl, n-C16:1) [periplasm] + 0.185265 L-Phenylalanine [cytosol] + 0.000223 Protoheme [cytosol] + 0.221055 L-Proline [cytosol] + 0.000223 Pyridoxal 5'-phosphate [cytosol] + 0.000223 Riboflavin [cytosol] + 0.215792 L-Serine [cytosol] + 0.000223 Siroheme [cytosol] + 0.004338 Sulfate [cytosol] + 0.000223 5,6,7,8-Tetrahydrofolate [cytosol] + 0.000223 Thiamine diphosphate [cytosol] + 0.253687 L-Threonine [cytosol] + 0.056843 L-Tryptophan [cytosol] + 0.137896 L-Tyrosine [cytosol] + 5.5e-05 Undecaprenyl diphosphate [cytosol] + 0.144104 UTP [cytosol] + 0.423162 L-Valine [cytosol] + 0.000341 Zinc [cytosol] => 53.95 ADP [cytosol] + 53.95 H+ [cytosol] + 53.9457 Phosphate [cytosol] + 0.773903 Diphosphate [cytosol]